Non-Rhamonsylated-Rhamnosyl-Acceptors (cpd27680) in ModelSEED biochemistry

formula HOR, charge 0; SMILES *O

Synonyms: a non rhamnosylated rhamnosyl acceptor; a non rhamnosylated rhamnosyl donor

MetaCyc Non-Rhamonsylated-Rhamnosyl-Acceptors

Formed in:
- Orientin + Rhamonsylated-Rhamonsyl-Acceptors <=> Isoorientin 2''-O-rhamnoside + Non-Rhamonsylated-Rhamnosyl-Acceptors (rxn25360, EC 2.4.1.-)
- H2O + Alpha-L-Rhamnosides <=> beta-L-Rhamnose + Non-Rhamonsylated-Rhamnosyl-Acceptors (rxn41594, EC 3.2.1.40)
- H2O + Beta-L-Rhamnosides <=> beta-L-Rhamnose + Non-Rhamonsylated-Rhamnosyl-Acceptors (rxn46105, EC 3.2.1.43)